Olfr836 (MGI:MGI:3030670)
GO-CAM causal activity model. Organism: Mus musculus.

Annotated activities:
- Or7g21 acts causally upstream of or within sensory perception of smell [sequence alignment: PMID 14611657]
- Or7g21 acts causally upstream of or within G protein-coupled receptor signaling pathway [sequence alignment: PMID 14611657]
- Or7g21 has olfactory receptor activity [sequence alignment: PMID 14611657]
Other statements:
- Or7g21 (located in membrane) [sequence alignment: PMID 14611657]